DeVries2000_PancreaticBetaCells_InsulinSecretion (BioModels BIOMD0000000371)

Organism: Homo sapiens
Publication: PMID 11093836
Annotated as: GO:0061469, GO:0044342, GO:0030073

This a model from the article:
Channel sharing in pancreatic beta -cells revisited: enhancement of emergent bursting by noise.
De Vries G, Sherman A. J Theor Biol2000 Dec 21;207(4):513-30 11093836,
Abstract:
Secretion of insulin by electrically coupled populations of pancreatic beta -cells is governed by bursting electrical activity. Isolated beta -cells, however, exhibit atypical bursting or continuous spike activity. We study bursting as an emergent property of the population, focussing on interactions among the subclass of spiking cells. These are modelled by equipping the fast subsystem with a saddle-node-loop bifurcation, which makes it monostable. Such cells can only spike tonically or remain silent when isolated, but can be induced to burst with weak diffusive coupling. With stronger coupling, the cells revert to tonic spiking. We demonstrate that the addition of noise dramatically increases, via a phenomenon like stochastic resonance, the coupling range over which bursting is seen. Copyright 2000 Academic Press.
This model was taken from the CellML repository and automatically converted to SBML.
The original model was:
De Vries G, Sherman A. (2000) - version01

Compartments: Compartment (size 1)

Species
- V_membrane: initial -65
- n: initial 0.05; GO:0005251
- s: initial 0.025

Rules and equations
- m_infinity = 1 / (1 + exp((V_m - V_membrane) / theta_m))
- i_Ca = g_Ca * m_infinity * (V_membrane - V_Ca)
- i_K = g_K * n * (V_membrane - V_K)
- n_infinity = 1 / (1 + exp((V_n - V_membrane) / theta_n))
- i_s = g_s * s * (V_membrane - V_K)
- s_infinity = 1 / (1 + exp((V_s - V_membrane) / theta_s))
- i_K_ATP = g_K_ATP * p * (V_membrane - V_K)
- d(V_membrane)/dt = (-(i_Ca + i_K + i_K_ATP + i_s)) / tau_membrane
- d(n)/dt = lamda * (n_infinity - n) / tau_potassium_current_n_gate
- d(s)/dt = (s_infinity - s) / tau_s

Parameters
tau_membrane (tau) = 20; g_Ca = 3.6; V_Ca = 25; V_m = -20; theta_m = 12; V_K = -75; g_K = 10; V_n = -17; theta_n = 5.6; lamda = 0.8; tau_potassium_current_n_gate (tau_2) = 20; g_s = 4
V_s = -22; theta_s = 8; tau_s = 20000; g_K_ATP = 1.2; p = 0.5